ERD2 (SGD:S000000136)
Organism: Saccharomyces cerevisiae S288C
Type: Gene Ontology causal activity model

Annotated activities:
- ERD2 has ER lumen protein retrieval receptor activity [mutant phenotype: PMID 2194670]
- ERD2 acts in retrograde vesicle-mediated transport, Golgi to endoplasmic reticulum [mutant phenotype: PMID 7929564]
Other statements:
- ERD2 (located in endoplasmic reticulum membrane) [direct assay: PMID 2194670]